A KEGG ortholog group

[Pathways]
- Apelin signaling pathway (map04371)
- Neutrophil extracellular trap formation (map04613)
- Alcoholism (map05034)
- Viral carcinogenesis (map05203)
- MicroRNAs in cancer (map05206)

[Diseases]
- Brachydactyly-mental retardation syndrome (H00561)
- Neurodevelopmental disorder with histone modification defect (H02803)

[Functional classification]
- KEGG Orthology (KO) > Brite Hierarchies > Protein families: genetic information processing > Chromosome and associated proteins
- Enzymes > 3. Hydrolases > 3.5  Acting on carbon-nitrogen bonds, other than peptide bonds > 3.5.1  In linear amides > 3.5.1.98  histone deacetylase
- Chromosome and associated proteins > Eukaryotic type > Histone modification proteins > HDACs (histone deacetylases) > Class II HDACs

This ortholog is histone deacetylase 4/5.
KEGG ortholog K11406
Symbol: HDAC4_5
EC: 3.5.1.98

[Genes in model organisms]
- Homo sapiens (human): HDAC5, HDAC4
- Mus musculus (house mouse): Hdac5, Hdac4
- Drosophila melanogaster (fruit fly): HDAC4
- Caenorhabditis elegans (nematode): hda-4
- Arabidopsis thaliana (thale cress): HDA05
- Rattus norvegicus (rat): Hdac4, Hdac5
- Danio rerio (zebrafish): hdac5, hdac4
- Oryza sativa japonica (Japanese rice): 4343829

[Cross-references]
- GO: 0004407

[References]
- Wang AH et al. HDAC4, a human histone deacetylase related to yeast HDA1, is a transcriptional corepressor. Mol Cell Biol 19:7816-27 (1999) doi:10.1128/MCB.19.11.7816
- Grozinger CM et al. Three proteins define a class of human histone deacetylases related to yeast Hda1p. Proc Natl Acad Sci U S A 96:4868-73 (1999) doi:10.1073/pnas.96.9.4868
